MNXR159975: Long O-antigen consisting of 25 repeat units group O:47 to lipopolysaccharide ligase

Reaction: Periplasmic lipopolysaccharide group O:47 with a long O antigen polysaccharide + undecaprenyl diphosphate = Periplasmic O antigen group O:47 polysaccharide with a long chain length (25 repeat units) + Core oligosaccharide lipid A
Not balanced or not checked.
Compounds:
- Periplasmic lipopolysaccharide group O:47 with a long O antigen polysaccharide (MNXM1092144; biggM:LPS47__L)
- undecaprenyl diphosphate (MNXM1364680; chebi:53042), C55H92O7P2, charge 0, SMILES CC(C)=CCCC(C)=CCCC(C)=CCCC(C)=CCCC(C)=CCCC(C)=CCCC(C)=CCCC(C)=CCCC(C)=CCCC(C)=CCCC(C)=CCOP(=O)(O)OP(=O)(O)O
- Periplasmic O antigen group O:47 polysaccharide with a long chain length (25 repeat units) (MNXM1092352; biggM:OA47__L)
- Core oligosaccharide lipid A (MNXM47647; biggM:colipa), C176H307N2O100P4, charge -7, SMILES CCCCCCCCCCCCCC(=O)OC(CCCCCCCCCCC)CC(=O)OC1C(NC(=O)CC(CCCCCCCCCCC)OC(=O)CCCCCCCCCCC)C(OCC2OC(OP(=O)([O-])O)C(NC(=O)CC(O)CCCCCCCCCCC)C(OC(=O)CC(O)CCCCCCCCCCC)C2O)OC(COC2(C(=O)[O-])CC(OC3(C(=O)[O-])CC(OC4(C(=O)[O-])CC(O)C(O)C(C(O)CO)O4)C(OC4OC(C)C(O)C(O)C4O)C(C(O)CO)O3)C(OC3OC(C(O)CO)C(OP(=O)([O-])O)C(OC4OC(C(O)COC5OC(C(O)CO)C(O)C(O)C5O)C(OP(=O)([O-])O)C(OC5OC(COC6OC(CO)C(O)C(O)C6O)C(O)C(OC6OC(CO)C(O)C(O)C6OC6OC(COC7OC(C(O)CO)C(O)C(O)C7O)C(O)C(O)C6O)C5O)C4O)C3O)C(C(O)CO)O2)C1OP(=O)([O-])O

The same reaction in each source database:
- BiGG OA47LL (Long O-antigen consisting of 25 repeat units group O:47 to lipopolysaccharide ligase): H+ + Undecaprenyl diphosphate + Periplasmic lipopolysaccharide group O:47 with a long O antigen polysaccharide = Core oligosaccharide lipid A + Periplasmic O antigen group O:47 polysaccharide with a long chain length (25 repeat units)
